MNXR159293: 2-lysophosphatidylcholine O-acyl transferase (14:0/16:1(9Z))

Reaction: 1-14:0-2-lysophosphatidylcholine (MNXM1091648) + (9Z)-hexadecenoyl-CoA (MNXM1364251) = Phosphatidylcholine(14:0/16:1(9Z)) (MNXM1093704) + CoA (MNXM727276)
Not balanced or not checked.
Compounds:
- 1-14:0-2-lysophosphatidylcholine (MNXM1091648; biggM:1agpc140)
- (9Z)-hexadecenoyl-CoA (MNXM1364251; chebi:61540), C37H60N7O17P3S, charge -4, SMILES CCCCCC/C=C\CCCCCCCC(=O)SCCNC(=O)CCNC(=O)[C@H](O)C(C)(C)COP(=O)([O-])OP(=O)([O-])OC[C@H]1O[C@@H](N2C=NC3=C2N=CN=C3N)[C@H](O)[C@@H]1OP(=O)([O-])[O-]
- Phosphatidylcholine(14:0/16:1(9Z)) (MNXM1093704; biggM:pc1401619Z)
- CoA (MNXM727276; chebi:57287), C21H32N7O16P3S, charge -4, SMILES CC(C)(COP(=O)([O-])OP(=O)([O-])OC[C@H]1O[C@@H](N2C=NC3=C2N=CN=C3N)[C@H](O)[C@@H]1OP(=O)([O-])[O-])[C@@H](O)C(=O)NCCC(=O)NCCS

The same reaction in each source database:
- BiGG LPCAT_MYRS_HDE_sn2_c (2-lysophosphatidylcholine O-acyl transferase (14:0/16:1(9Z))): Coenzyme A + Phosphatidylcholine(14:0/16:1(9Z)) = Hexadecenoyl-CoA (n-C16:1CoA) + 1-14:0-2-lysophosphatidylcholine
